MNXR178488: RXN0-6465.c

Reaction: CPLX0-8055 = EG12116-MONOMER + ethidium
Not balanced or not checked.
Compounds:
- CPLX0-8055 (MNXM507179; seedM:cpd29170)
- EG12116-MONOMER (MNXM511690; seedM:cpd29236)
- ethidium (MNXM52702; chebi:42478), C21H20N3, charge 1, SMILES CC[N+]1=C2C=C(N)C=CC2=C2C=CC(N)=CC2=C1C1=CC=CC=C1

The same reaction in each source database:
- ModelSEED rxn28750 (RXN0-6465.c): ethidium + EG12116-MONOMER = CPLX0-8055
